3-O-(alpha-D-Mannosyl)-L-threonyl-[protein] (cpd31299) in ModelSEED biochemistry

formula C11H18N2O8R2, charge 0, mass 0.0; SMILES *NC(=O)[C@@H](NC(*)=O)[C@@H](C)O[C@H]1O[C@H](CO)[C@@H](O)[C@H](O)[C@@H]1O

Synonyms: [Protein]-3-O-(alpha-D-mannosyl)-L-threonine

KEGG C20722

Formed in:
- Dolichyl beta-D-mannosyl phosphate + L-threonyl-[protein] <=> H+ + Dolichyl phosphate + 3-O-(alpha-D-Mannosyl)-L-threonyl-[protein] (rxn53491)
Consumed in:
- UDP-N-acetylglucosamine + 3-O-(alpha-D-Mannosyl)-L-threonyl-[protein] <=> UDP + H+ + 3-O-[N-Acetyl-beta-D-glucosaminyl-(1->4)-alpha-D-mannosyl]-L-threonyl-[protein] (rxn40350, EC 2.4.1.312)
- UDP-N-acetylglucosamine + 3-O-(alpha-D-Mannosyl)-L-threonyl-[protein] <=> UDP + H+ + 3-O-(N-acetyl-beta-D-glucosaminyl-(1->2)-alpha-D-mannosyl)-L-threonyl-[protein] (rxn53638)